A KEGG ortholog group

[Functional classification]
* KEGG Orthology (KO) > Not Included in Pathway or Brite > Unclassified: signaling and cellular processes > Signaling proteins

This ortholog is trem-like transcript 2 protein.
KEGG ortholog K14364
Symbol: TLT2

[Genes in model organisms]
* Homo sapiens (human): TREML2
* Mus musculus (house mouse): Treml2
* Rattus norvegicus (rat): Treml2

[References]
* King RG et al. Trem-like transcript 2 is expressed on cells of the myeloid/granuloid and B lymphoid lineage and is up-regulated in response to inflammation. J Immunol 176:6012-21 (2006) PMID:16670310
* Klesney-Tait J et al. The TREM receptor family and signal integration. Nat Immunol 7:1266-73 (2006) PMID:17110943
